Pathway figure: Progranulin as a Potential Therapeutic Target in Immune-Mediated Diseases
Paper: Progranulin as a Potential Therapeutic Target in Immune-Mediated Diseases. Yue-Jiao Lan, et al. J Inflamm Res. 2021;14:6543-6556. PMC8655512, F2
Candidate Homo sapiens genes, from OCR of the figure and alias matching: TLR9, PRTN3, STAT3, FOXO4, JUNB, COMP

Caption: Immunological functions of PGRN. Four main immunological functions of PGRN: Pro-inflammatory: PGRN can be subjected to degradation into GRN fragments by MMP-9, MMP-12, MMP-14, neutrophil elastase, and PRTN3, GRNs stimulate secretion of IL-8 by epithelium cells in MS; Anti-inflammatory: PGRN binds to TNFR1 and activates ERK1/2 and PI3K/AKT pathways to inhibit TNF-α activated NF-κB inflammatory pathway which promotes the release of pro-inflammatory cytokines, mainly IL-6; PGRN selectively inhibits expression and release of CXCL9 and CXCL10 induced by TNF-α in a TNFR1 dependent manner; Combination of PGRN and TNFR2 will ameliorate chronic inflammatory disorders via FOXO4–STAT3-dependent IL-10 production in Tregs; Induce chondrogenesis and cartilage repair: PGRN activates the ERK/JunB signaling pathways; PGRN may inhibit cartilage loss bone resorption mediated by NF-κB pathway in a TNFR1-dependent manner; Inhibiting ADAMTS-7/ADAMTS-12–mediated COMP degradation and TNF-α-induced ADAMTS-7/ADAMTS-12 expression; Regulating of TLR9 signaling pathway.
